Reaction: hydrogen sulfide + CO2 + a C-terminal C3.19,S21-[cyclocypemycin]-L-Ala-L-Leu-L-valinamide + a reduced two electron carrier = C-terminal L-Cys-L-Leu-L-Val-L-Cys residue + Acceptor
Not balanced or not checked.
Compounds:
- hydrogen sulfide (MNXM1366460; chebi:29919), HS, charge -1, SMILES [H][S-]
- CO2 (MNXM13; chebi:16526), CO2, charge 0, SMILES O=C=O
- a C-terminal C3.19,S21-[cyclocypemycin]-L-Ala-L-Leu-L-valinamide (MNXM148781; metacycM:Cypemycin-N-Z-ethenethiol), C16H27N4O3S*, charge 0, SMILES [*]N[C@H]1CS/C=C\NC(=O)[C@@H](C(C)C)NC(=O)[C@H](CC(C)C)NC1=O
- a reduced two electron carrier (MNXM36; metacycM:Donor-H2), H4*, charge 0, SMILES [H][*]([H])([H])[H]
- C-terminal L-Cys-L-Leu-L-Val-L-Cys residue (MNXM147057; chebi:78612), C17H30N4O5S2*, charge -1, SMILES [*]N[C@@H](CS)C(=O)N[C@@H](CC(C)C)C(=O)N[C@H](C(=O)N[C@@H](CS)C(=O)[O-])C(C)C
- Acceptor (MNXM8975; keggC:C00028)

The same reaction in each source database:
- MetaCyc: a [cypemycin] C-terminal L-Cys-L-Leu-L-Val-L-Cys + H+ + an oxidized electron carrier => a C-terminal C3.19,S21-[cyclocypemycin]-L-Ala-L-Leu-L-valinamide + CO2 + hydrogen sulfide + a reduced two electron carrier
- ModelSEED: H+ + Acceptor + Cypemycin-C-Terminal-Cys = CO2 + H2S + Donor-H2 + Cypemycin-N-Z-ethenethiol

Names: cypemycin cysteine dehydrogenase (decarboxylating)
EC numbers: 1.3.99.36 (cypemycin cysteine dehydrogenase (decarboxylating))
Source identifiers: MetaCyc RXN-15241, ModelSEED rxn41491
MetaNetX MNXR119234
